Curated chemical-gene interactions, Comparative Toxicogenomics Database (part 3 of 5)
Organism: Homo sapiens

- [[Ascorbic Acid co-treated with the compound co-treated with XAV939 co-treated with BMP4 protein co-treated with FGF1 protein co-treated with WNT3A protein co-treated with HGF protein] co-treated with [INHBA protein binds to INHBA protein]] results in increased expression of FBXO32 mRNA (PMID 34480604)
- [[Ascorbic Acid co-treated with the compound co-treated with XAV939 co-treated with BMP4 protein co-treated with FGF1 protein co-treated with WNT3A protein co-treated with HGF protein] co-treated with [INHBA protein binds to INHBA protein]] results in increased expression of FGB mRNA (PMID 34480604)
- [[Ascorbic Acid co-treated with the compound co-treated with XAV939 co-treated with BMP4 protein co-treated with FGF1 protein co-treated with WNT3A protein co-treated with HGF protein] co-treated with [INHBA protein binds to INHBA protein]] results in increased expression of FGF7 mRNA (PMID 34480604)
- [[Ascorbic Acid co-treated with the compound co-treated with XAV939 co-treated with BMP4 protein co-treated with FGF1 protein co-treated with WNT3A protein co-treated with HGF protein] co-treated with [INHBA protein binds to INHBA protein]] results in increased expression of FGG mRNA (PMID 34480604)
- [[Ascorbic Acid co-treated with the compound co-treated with XAV939 co-treated with BMP4 protein co-treated with FGF1 protein co-treated with WNT3A protein co-treated with HGF protein] co-treated with [INHBA protein binds to INHBA protein]] results in increased expression of FLRT3 mRNA (PMID 34480604)
- [[Ascorbic Acid co-treated with the compound co-treated with XAV939 co-treated with BMP4 protein co-treated with FGF1 protein co-treated with WNT3A protein co-treated with HGF protein] co-treated with [INHBA protein binds to INHBA protein]] results in increased expression of GADD45A mRNA (PMID 34480604)
- [[Ascorbic Acid co-treated with the compound co-treated with XAV939 co-treated with BMP4 protein co-treated with FGF1 protein co-treated with WNT3A protein co-treated with HGF protein] co-treated with [INHBA protein binds to INHBA protein]] results in increased expression of GATA6 mRNA (PMID 34480604)
- [[Ascorbic Acid co-treated with the compound co-treated with XAV939 co-treated with BMP4 protein co-treated with FGF1 protein co-treated with WNT3A protein co-treated with HGF protein] co-treated with [INHBA protein binds to INHBA protein]] results in increased expression of GCLM mRNA (PMID 34480604)
- [[Ascorbic Acid co-treated with the compound co-treated with XAV939 co-treated with BMP4 protein co-treated with FGF1 protein co-treated with WNT3A protein co-treated with HGF protein] co-treated with [INHBA protein binds to INHBA protein]] results in increased expression of GPR183 mRNA (PMID 34480604)
- [[Ascorbic Acid co-treated with the compound co-treated with XAV939 co-treated with BMP4 protein co-treated with FGF1 protein co-treated with WNT3A protein co-treated with HGF protein] co-treated with [INHBA protein binds to INHBA protein]] results in increased expression of GPX2 mRNA (PMID 34480604)
- [[Ascorbic Acid co-treated with the compound co-treated with XAV939 co-treated with BMP4 protein co-treated with FGF1 protein co-treated with WNT3A protein co-treated with HGF protein] co-treated with [INHBA protein binds to INHBA protein]] results in increased expression of GRIA2 mRNA (PMID 34480604)
- [[Ascorbic Acid co-treated with the compound co-treated with XAV939 co-treated with BMP4 protein co-treated with FGF1 protein co-treated with WNT3A protein co-treated with HGF protein] co-treated with [INHBA protein binds to INHBA protein]] results in increased expression of GRIA3 mRNA (PMID 34480604)
- [[Ascorbic Acid co-treated with the compound co-treated with XAV939 co-treated with BMP4 protein co-treated with FGF1 protein co-treated with WNT3A protein co-treated with HGF protein] co-treated with [INHBA protein binds to INHBA protein]] results in increased expression of GSTA1 mRNA (PMID 34480604)
- [[Ascorbic Acid co-treated with the compound co-treated with XAV939 co-treated with BMP4 protein co-treated with FGF1 protein co-treated with WNT3A protein co-treated with HGF protein] co-treated with [INHBA protein binds to INHBA protein]] results in increased expression of GSTA2 mRNA (PMID 34480604)
- [[Ascorbic Acid co-treated with the compound co-treated with XAV939 co-treated with BMP4 protein co-treated with FGF1 protein co-treated with WNT3A protein co-treated with HGF protein] co-treated with [INHBA protein binds to INHBA protein]] results in increased expression of GSTO1 mRNA (PMID 34480604)
- [[Ascorbic Acid co-treated with the compound co-treated with XAV939 co-treated with BMP4 protein co-treated with FGF1 protein co-treated with WNT3A protein co-treated with HGF protein] co-treated with [INHBA protein binds to INHBA protein]] results in increased expression of GUCY1A1 mRNA (PMID 34480604)
- [[Ascorbic Acid co-treated with the compound co-treated with XAV939 co-treated with BMP4 protein co-treated with FGF1 protein co-treated with WNT3A protein co-treated with HGF protein] co-treated with [INHBA protein binds to INHBA protein]] results in increased expression of HAND2 mRNA (PMID 34480604)
- [[Ascorbic Acid co-treated with the compound co-treated with XAV939 co-treated with BMP4 protein co-treated with FGF1 protein co-treated with WNT3A protein co-treated with HGF protein] co-treated with [INHBA protein binds to INHBA protein]] results in increased expression of HAVCR1 mRNA (PMID 34480604)
- [[Ascorbic Acid co-treated with the compound co-treated with XAV939 co-treated with BMP4 protein co-treated with FGF1 protein co-treated with WNT3A protein co-treated with HGF protein] co-treated with [INHBA protein binds to INHBA protein]] results in increased expression of HMGCS2 mRNA (PMID 34480604)
- [[Ascorbic Acid co-treated with the compound co-treated with XAV939 co-treated with BMP4 protein co-treated with FGF1 protein co-treated with WNT3A protein co-treated with HGF protein] co-treated with [INHBA protein binds to INHBA protein]] results in increased expression of HOXA2 mRNA (PMID 34480604)
- [[Ascorbic Acid co-treated with the compound co-treated with XAV939 co-treated with BMP4 protein co-treated with FGF1 protein co-treated with WNT3A protein co-treated with HGF protein] co-treated with [INHBA protein binds to INHBA protein]] results in increased expression of HOXB3 mRNA (PMID 34480604)
- [[Ascorbic Acid co-treated with the compound co-treated with XAV939 co-treated with BMP4 protein co-treated with FGF1 protein co-treated with WNT3A protein co-treated with HGF protein] co-treated with [INHBA protein binds to INHBA protein]] results in increased expression of HOXD4 mRNA (PMID 34480604)
- [[Ascorbic Acid co-treated with the compound co-treated with XAV939 co-treated with BMP4 protein co-treated with FGF1 protein co-treated with WNT3A protein co-treated with HGF protein] co-treated with [INHBA protein binds to INHBA protein]] results in increased expression of HOXD8 mRNA (PMID 34480604)
- [[Ascorbic Acid co-treated with the compound co-treated with XAV939 co-treated with BMP4 protein co-treated with FGF1 protein co-treated with WNT3A protein co-treated with HGF protein] co-treated with [INHBA protein binds to INHBA protein]] results in increased expression of HSD3B1 mRNA (PMID 34480604)
- [[Ascorbic Acid co-treated with the compound co-treated with XAV939 co-treated with BMP4 protein co-treated with FGF1 protein co-treated with WNT3A protein co-treated with HGF protein] co-treated with [INHBA protein binds to INHBA protein]] results in increased expression of IGFBP7 mRNA (PMID 34480604)
- [[Ascorbic Acid co-treated with the compound co-treated with XAV939 co-treated with BMP4 protein co-treated with FGF1 protein co-treated with WNT3A protein co-treated with HGF protein] co-treated with [INHBA protein binds to INHBA protein]] results in increased expression of IGHV3 mRNA (PMID 34480604)
- [[Ascorbic Acid co-treated with the compound co-treated with XAV939 co-treated with BMP4 protein co-treated with FGF1 protein co-treated with WNT3A protein co-treated with HGF protein] co-treated with [INHBA protein binds to INHBA protein]] results in increased expression of IL1R1 mRNA (PMID 34480604)
- [[Ascorbic Acid co-treated with the compound co-treated with XAV939 co-treated with BMP4 protein co-treated with FGF1 protein co-treated with WNT3A protein co-treated with HGF protein] co-treated with [INHBA protein binds to INHBA protein]] results in increased expression of ISL1 mRNA (PMID 34480604)
- [[Ascorbic Acid co-treated with the compound co-treated with XAV939 co-treated with BMP4 protein co-treated with FGF1 protein co-treated with WNT3A protein co-treated with HGF protein] co-treated with [INHBA protein binds to INHBA protein]] results in increased expression of KRT6A mRNA (PMID 34480604)
- [[Ascorbic Acid co-treated with the compound co-treated with XAV939 co-treated with BMP4 protein co-treated with FGF1 protein co-treated with WNT3A protein co-treated with HGF protein] co-treated with [INHBA protein binds to INHBA protein]] results in increased expression of LEF1 mRNA (PMID 34480604)
- [[Ascorbic Acid co-treated with the compound co-treated with XAV939 co-treated with BMP4 protein co-treated with FGF1 protein co-treated with WNT3A protein co-treated with HGF protein] co-treated with [INHBA protein binds to INHBA protein]] results in increased expression of LUM mRNA (PMID 34480604)
- [[Ascorbic Acid co-treated with the compound co-treated with XAV939 co-treated with BMP4 protein co-treated with FGF1 protein co-treated with WNT3A protein co-treated with HGF protein] co-treated with [INHBA protein binds to INHBA protein]] results in increased expression of MLIP mRNA (PMID 34480604)
- [[Ascorbic Acid co-treated with the compound co-treated with XAV939 co-treated with BMP4 protein co-treated with FGF1 protein co-treated with WNT3A protein co-treated with HGF protein] co-treated with [INHBA protein binds to INHBA protein]] results in increased expression of MMP1 mRNA (PMID 34480604)
- [[Ascorbic Acid co-treated with the compound co-treated with XAV939 co-treated with BMP4 protein co-treated with FGF1 protein co-treated with WNT3A protein co-treated with HGF protein] co-treated with [INHBA protein binds to INHBA protein]] results in increased expression of MPZL1 mRNA (PMID 34480604)
- [[Ascorbic Acid co-treated with the compound co-treated with XAV939 co-treated with BMP4 protein co-treated with FGF1 protein co-treated with WNT3A protein co-treated with HGF protein] co-treated with [INHBA protein binds to INHBA protein]] results in increased expression of MYL4 mRNA (PMID 34480604)
- [[Ascorbic Acid co-treated with the compound co-treated with XAV939 co-treated with BMP4 protein co-treated with FGF1 protein co-treated with WNT3A protein co-treated with HGF protein] co-treated with [INHBA protein binds to INHBA protein]] results in increased expression of NQO1 mRNA (PMID 34480604)
- [[Ascorbic Acid co-treated with the compound co-treated with XAV939 co-treated with BMP4 protein co-treated with FGF1 protein co-treated with WNT3A protein co-treated with HGF protein] co-treated with [INHBA protein binds to INHBA protein]] results in increased expression of NR2F1 mRNA (PMID 34480604)
- [[Ascorbic Acid co-treated with the compound co-treated with XAV939 co-treated with BMP4 protein co-treated with FGF1 protein co-treated with WNT3A protein co-treated with HGF protein] co-treated with [INHBA protein binds to INHBA protein]] results in increased expression of NR2F2 mRNA (PMID 34480604)
- [[Ascorbic Acid co-treated with the compound co-treated with XAV939 co-treated with BMP4 protein co-treated with FGF1 protein co-treated with WNT3A protein co-treated with HGF protein] co-treated with [INHBA protein binds to INHBA protein]] results in increased expression of PDE1A mRNA (PMID 34480604)
- [[Ascorbic Acid co-treated with the compound co-treated with XAV939 co-treated with BMP4 protein co-treated with FGF1 protein co-treated with WNT3A protein co-treated with HGF protein] co-treated with [INHBA protein binds to INHBA protein]] results in increased expression of PLN mRNA (PMID 34480604)
- [[Ascorbic Acid co-treated with the compound co-treated with XAV939 co-treated with BMP4 protein co-treated with FGF1 protein co-treated with WNT3A protein co-treated with HGF protein] co-treated with [INHBA protein binds to INHBA protein]] results in increased expression of RBM20 mRNA (PMID 34480604)
- [[Ascorbic Acid co-treated with the compound co-treated with XAV939 co-treated with BMP4 protein co-treated with FGF1 protein co-treated with WNT3A protein co-treated with HGF protein] co-treated with [INHBA protein binds to INHBA protein]] results in increased expression of RRAD mRNA (PMID 34480604)
- [[Ascorbic Acid co-treated with the compound co-treated with XAV939 co-treated with BMP4 protein co-treated with FGF1 protein co-treated with WNT3A protein co-treated with HGF protein] co-treated with [INHBA protein binds to INHBA protein]] results in increased expression of SCARB1 mRNA (PMID 34480604)
- [[Ascorbic Acid co-treated with the compound co-treated with XAV939 co-treated with BMP4 protein co-treated with FGF1 protein co-treated with WNT3A protein co-treated with HGF protein] co-treated with [INHBA protein binds to INHBA protein]] results in increased expression of SCN2A mRNA (PMID 34480604)
- [[Ascorbic Acid co-treated with the compound co-treated with XAV939 co-treated with BMP4 protein co-treated with FGF1 protein co-treated with WNT3A protein co-treated with HGF protein] co-treated with [INHBA protein binds to INHBA protein]] results in increased expression of SEMA3C mRNA (PMID 34480604)
- [[Ascorbic Acid co-treated with the compound co-treated with XAV939 co-treated with BMP4 protein co-treated with FGF1 protein co-treated with WNT3A protein co-treated with HGF protein] co-treated with [INHBA protein binds to INHBA protein]] results in increased expression of SERPINA1 mRNA (PMID 34480604)
- [[Ascorbic Acid co-treated with the compound co-treated with XAV939 co-treated with BMP4 protein co-treated with FGF1 protein co-treated with WNT3A protein co-treated with HGF protein] co-treated with [INHBA protein binds to INHBA protein]] results in increased expression of SLCO2B1 mRNA (PMID 34480604)
- [[Ascorbic Acid co-treated with the compound co-treated with XAV939 co-treated with BMP4 protein co-treated with FGF1 protein co-treated with WNT3A protein co-treated with HGF protein] co-treated with [INHBA protein binds to INHBA protein]] results in increased expression of SQSTM1 mRNA (PMID 34480604)
- [[Ascorbic Acid co-treated with the compound co-treated with XAV939 co-treated with BMP4 protein co-treated with FGF1 protein co-treated with WNT3A protein co-treated with HGF protein] co-treated with [INHBA protein binds to INHBA protein]] results in increased expression of TBX2 mRNA (PMID 34480604)
- [[Ascorbic Acid co-treated with the compound co-treated with XAV939 co-treated with BMP4 protein co-treated with FGF1 protein co-treated with WNT3A protein co-treated with HGF protein] co-treated with [INHBA protein binds to INHBA protein]] results in increased expression of TFAP2A mRNA (PMID 34480604)
- [[Ascorbic Acid co-treated with the compound co-treated with XAV939 co-treated with BMP4 protein co-treated with FGF1 protein co-treated with WNT3A protein co-treated with HGF protein] co-treated with [INHBA protein binds to INHBA protein]] results in increased expression of TF mRNA (PMID 34480604)
- [[Ascorbic Acid co-treated with the compound co-treated with XAV939 co-treated with BMP4 protein co-treated with FGF1 protein co-treated with WNT3A protein co-treated with HGF protein] co-treated with [INHBA protein binds to INHBA protein]] results in increased expression of TM4SF4 mRNA (PMID 34480604)
- [[Ascorbic Acid co-treated with the compound co-treated with XAV939 co-treated with BMP4 protein co-treated with FGF1 protein co-treated with WNT3A protein co-treated with HGF protein] co-treated with [INHBA protein binds to INHBA protein]] results in increased expression of TTR mRNA (PMID 34480604)
- [[Ascorbic Acid co-treated with the compound co-treated with XAV939 co-treated with BMP4 protein co-treated with FGF1 protein co-treated with WNT3A protein co-treated with HGF protein] co-treated with [INHBA protein binds to INHBA protein]] results in increased expression of TXNRD1 mRNA (PMID 34480604)
- [[Ascorbic Acid co-treated with the compound co-treated with XAV939 co-treated with BMP4 protein co-treated with FGF1 protein co-treated with WNT3A protein co-treated with HGF protein] co-treated with [INHBA protein binds to INHBA protein]] results in increased expression of UGT2A3 mRNA (PMID 34480604)
- [[Ascorbic Acid co-treated with the compound co-treated with XAV939 co-treated with BMP4 protein co-treated with FGF1 protein co-treated with WNT3A protein co-treated with HGF protein] co-treated with [INHBA protein binds to INHBA protein]] results in increased expression of VCAM1 mRNA (PMID 34480604)
- [[Ascorbic Acid co-treated with the compound co-treated with XAV939 co-treated with BMP4 protein co-treated with FGF1 protein co-treated with WNT3A protein co-treated with HGF protein] co-treated with [INHBA protein binds to INHBA protein]] results in increased expression of VGLL1 mRNA (PMID 34480604)
- [[Ascorbic Acid co-treated with the compound co-treated with XAV939 co-treated with BMP4 protein co-treated with FGF1 protein co-treated with WNT3A protein co-treated with HGF protein] co-treated with [INHBA protein binds to INHBA protein]] results in increased expression of VTN mRNA (PMID 34480604)
- [[Ascorbic Acid co-treated with the compound co-treated with XAV939 co-treated with BMP4 protein co-treated with FGF1 protein co-treated with WNT3A protein co-treated with HGF protein] co-treated with [INHBA protein binds to INHBA protein]] results in increased expression of ZFAND2A mRNA (PMID 34480604)
- [the compound co-treated with BMP4 protein co-treated with FGF10 protein co-treated with FGF7 protein co-treated with Tretinoin] results in increased expression of CD68 mRNA (PMID 35267148)
- [the compound co-treated with BMP4 protein co-treated with FGF10 protein co-treated with FGF7 protein co-treated with Tretinoin] results in increased expression of CSF2 mRNA (PMID 35267148)
- [the compound co-treated with BMP4 protein co-treated with FGF10 protein co-treated with FGF7 protein co-treated with Tretinoin] results in increased expression of HOPX mRNA (PMID 35267148)
- [the compound co-treated with BMP4 protein co-treated with FGF10 protein co-treated with FGF7 protein co-treated with Tretinoin] results in increased expression of MUC1 protein (PMID 35267148)
- [the compound co-treated with BMP4 protein co-treated with FGF10 protein co-treated with FGF7 protein co-treated with Tretinoin] results in increased expression of MUC5AC mRNA (PMID 35267148)
- [the compound co-treated with BMP4 protein co-treated with FGF10 protein co-treated with FGF7 protein co-treated with Tretinoin] results in increased expression of NKX2-1 mRNA (PMID 35267148)
- [the compound co-treated with BMP4 protein co-treated with FGF10 protein co-treated with FGF7 protein co-treated with Tretinoin] results in increased expression of PPARG mRNA (PMID 35267148)
- [the compound co-treated with BMP4 protein co-treated with FGF10 protein co-treated with FGF7 protein co-treated with Tretinoin] results in increased expression of SFTPA mRNA (PMID 35267148)
- [the compound co-treated with BMP4 protein co-treated with FGF10 protein co-treated with FGF7 protein co-treated with Tretinoin] results in increased expression of SFTPC mRNA (PMID 35267148)
- [the compound co-treated with BMP4 protein co-treated with FGF10 protein co-treated with FGF7 protein co-treated with Tretinoin] results in increased expression of SOX9 mRNA (PMID 35267148)
- [the compound co-treated with BMP4 protein co-treated with FGF10 protein co-treated with FGF7 protein co-treated with Tretinoin] results in increased expression of TTF1 protein (PMID 35267148)
- [4-(2-(5,6,7,8-tetrahydro-5,5,8,8-tetramethyl-2-naphthalenyl)-1-propenyl)benzoic acid co-treated with the compound co-treated with 3-(4-pyridyl)-1H-indole co-treated with Hydrocortisone co-treated with EGF protein co-treated with FGF9 protein] results in increased expression of BMP5 mRNA (PMID 34480604)
- 4-(5-benzo(1,3)dioxol-5-yl-4-pyridin-2-yl-1H-imidazol-2-yl)benzamide promotes the reaction [the compound results in increased expression of BRACHYURY mRNA] (PMID 31711903)
- [the compound co-treated with 4-(5-benzo(1,3)dioxol-5-yl-4-pyridin-2-yl-1H-imidazol-2-yl)benzamide co-treated with Tretinoin] results in increased expression of BRACHYURY mRNA (PMID 31711903)
- [4-(2-(5,6,7,8-tetrahydro-5,5,8,8-tetramethyl-2-naphthalenyl)-1-propenyl)benzoic acid co-treated with the compound co-treated with 3-(4-pyridyl)-1H-indole co-treated with Hydrocortisone co-treated with EGF protein co-treated with FGF9 protein] results in increased expression of CAMK2B mRNA (PMID 34480604)
- the compound inhibits the reaction [SC-66 compound results in increased cleavage of CASP3 protein] (PMID 34687144)
- the compound affects the reaction [NAMPT protein affects the expression of CCND1 protein] (PMID 32005247)
- the compound inhibits the reaction [SC-66 compound results in decreased expression of CCND1 protein] (PMID 34687144)
- [4-(2-(5,6,7,8-tetrahydro-5,5,8,8-tetramethyl-2-naphthalenyl)-1-propenyl)benzoic acid co-treated with the compound co-treated with 3-(4-pyridyl)-1H-indole co-treated with Hydrocortisone co-treated with EGF protein co-treated with FGF9 protein] results in decreased expression of CDC20 mRNA (PMID 34480604)
- the compound inhibits the reaction [SC-66 compound results in increased expression of CDH1 protein] (PMID 34687144)
- [4-(2-(5,6,7,8-tetrahydro-5,5,8,8-tetramethyl-2-naphthalenyl)-1-propenyl)benzoic acid co-treated with the compound co-treated with 3-(4-pyridyl)-1H-indole co-treated with Hydrocortisone co-treated with EGF protein co-treated with FGF9 protein] results in increased expression of CDH10 mRNA (PMID 34480604)
- 4-(5-benzo(1,3)dioxol-5-yl-4-pyridin-2-yl-1H-imidazol-2-yl)benzamide promotes the reaction [the compound results in increased expression of CDX1 mRNA] (PMID 31711903)
- Tretinoin inhibits the reaction [4-(5-benzo(1,3)dioxol-5-yl-4-pyridin-2-yl-1H-imidazol-2-yl)benzamide promotes the reaction [the compound results in increased expression of CDX1 mRNA]] (PMID 31711903)
- [4-(2-(5,6,7,8-tetrahydro-5,5,8,8-tetramethyl-2-naphthalenyl)-1-propenyl)benzoic acid co-treated with the compound co-treated with 3-(4-pyridyl)-1H-indole co-treated with Hydrocortisone co-treated with EGF protein co-treated with FGF9 protein] results in increased expression of CEACAM6 mRNA (PMID 34480604)
- [4-(2-(5,6,7,8-tetrahydro-5,5,8,8-tetramethyl-2-naphthalenyl)-1-propenyl)benzoic acid co-treated with the compound co-treated with 3-(4-pyridyl)-1H-indole co-treated with Hydrocortisone co-treated with EGF protein co-treated with FGF9 protein] results in decreased expression of CIDEC mRNA (PMID 34480604)
- [4-(2-(5,6,7,8-tetrahydro-5,5,8,8-tetramethyl-2-naphthalenyl)-1-propenyl)benzoic acid co-treated with the compound co-treated with 3-(4-pyridyl)-1H-indole co-treated with Hydrocortisone co-treated with EGF protein co-treated with FGF9 protein] results in increased expression of COL3A1 mRNA (PMID 34480604)
- [4-(2-(5,6,7,8-tetrahydro-5,5,8,8-tetramethyl-2-naphthalenyl)-1-propenyl)benzoic acid co-treated with the compound co-treated with 3-(4-pyridyl)-1H-indole co-treated with Hydrocortisone co-treated with EGF protein co-treated with FGF9 protein] results in decreased expression of CRYAB mRNA (PMID 34480604)
- the compound affects the reaction [NAMPT protein affects the expression of CTNNB1 protein] (PMID 32005247)
- the compound inhibits the reaction [celastrol results in decreased expression of CTNNB1 protein] (PMID 31715269)
- the compound inhibits the reaction [KIF23 protein affects the expression of CTNNB1 protein] (PMID 34933054)

Compound: Chir 99021 (MeSH C473711)
